D-Man-alpha-(1,3)-D-Glc-beta-(1,4)-Glc-alpha-1-diphosphoundecaprenol (cpd23567) in ModelSEED biochemistry

formula C73H120O22P2, charge -2, mass 1412.0; SMILES C/C=C(/C)CC/C=C(/C)CC/C=C(/C)CC/C=C(/C)CC/C=C(/C)CC/C=C(/C)CC/C=C(/C)CC/C=C(/C)CC/C=C(\C)CC/C=C(\C)CC/C=C(\C)COP(=O)([O-])OP(=O)([O-])O[C@H]1O[C@H](CO)[C@@H](O[C@@H]2O[C@H](CO)[C@@H](O)[C@H](O[C@H]3O[C@H](CO)[C@@H](O)[C@H](O)[C@@H]3O)[C@H]2O)[C@H](O)[C@H]1O; InChIKey UKXCGEAWKVTCEG-NEKAKINZSA-L

Synonyms: alpha-D-Man-(1->3)-beta-D-Glc-(1->4)-alpha-D-Glc-1-diphospho-ditrans,octacis-undecaprenol; alpha-D-Man-(1->3)-beta-D-Glc-(1->4)-alpha-D-Glc-PP-Und; alpha-D-mannosyl-(1,3)-beta-D-glucosyl-(1,4)-alpha-D-glucosyl-diphosphoundecaprenol

MetaCyc CPD-12769

Formed in:
- GDP-mannose + D-Glc-beta-(1,4)-Glc-alpha-1-diphosphoundecaprenol <=> GDP + H+ + D-Man-alpha-(1,3)-D-Glc-beta-(1,4)-Glc-alpha-1-diphosphoundecaprenol (rxn22135, EC 2.4.1.252)
Consumed in:
- UDPglucuronate + D-Man-alpha-(1,3)-D-Glc-beta-(1,4)-Glc-alpha-1-diphosphoundecaprenol <=> UDP + H+ + GlcA-beta-(1,2)-D-Man-alpha-(1,3)-D-Glc-beta-(1,4)-Glc-alpha-1-diphosphoundecaprenol (rxn22137, EC 2.4.1.264)